Urea cycle and metabolism of amino groups in Escherichia coli NA114
Subsystem of iECNA114_1301, a genome-scale metabolic model of Escherichia coli NA114. It holds 1 reaction and 1 gene.
The model file names no subsystems; reactions are grouped by the subsystem or pathway that their identifiers have in BiGG, VMH, KEGG or MetaCyc, so a group may be only a fragment of its pathway.

reaction | equation | compartment | EC | gene rule | PMID
4-Aminobutyraldehyde:NAD+ oxidoreductase | 4-Aminobutanal + H2O + NADP+ -> 4-Aminobutanoate + 2 H+ + NADPH | cytosol | 1.2.1.3 | aldB | -